Pathway: dimethylallyl diphosphate biosynthesis
Organism: Burkholderia pseudomallei (strain 1026b)

Class: Isoprenoid biosynthesis

Sub-pathway: dimethylallyl diphosphate from (2E)-4-hydroxy-3-methylbutenyl diphosphate
Step 1 of 1: 4-hydroxy-3-methylbut-2-enyl diphosphate reductase, gene ispH (BP1026B_II2333), UniProt I1WW99, EC 1.17.7.4
  isopentenyl diphosphate + 2 oxidized [2Fe-2S]-[ferredoxin] + H2O = (2E)-4-hydroxy-3-methylbut-2-enyl diphosphate + 2 reduced [2Fe-2S]-[ferredoxin] + 2 H(+) [RHEA:24488]
  dimethylallyl diphosphate + 2 oxidized [2Fe-2S]-[ferredoxin] + H2O = (2E)-4-hydroxy-3-methylbut-2-enyl diphosphate + 2 reduced [2Fe-2S]-[ferredoxin] + 2 H(+) [RHEA:24825]
  Cofactors: [4Fe-4S] cluster
  Function: Catalyzes the conversion of 1-hydroxy-2-methyl-2-(E)-butenyl 4-diphosphate (HMBPP) into a mixture of isopentenyl diphosphate (IPP) and dimethylallyl diphosphate (DMAPP). Acts in the terminal step of the DOXP/MEP pathway for isoprenoid precursor biosynthesis.
  Evidence for the pathway: by sequence model
